2-Chloroadenosine
Homo sapiens, Comparative Toxicogenomics Database, MeSH D015762

2-Chloroadenosine results in decreased expression of mRNA:
- MTA1 (PMID 15601553)

Effects on cell and tissue processes:
- 2-Chloroadenosine results in increased apoptotic process, in Blood Cells (PMID 9676749)
- 5-iodotubercidin inhibits the reaction [2-Chloroadenosine results in increased apoptotic process], in Blood Cells (PMID 9676749)
- Dipyridamole inhibits the reaction [2-Chloroadenosine results in increased apoptotic process], in Blood Cells (PMID 9676749)
